Flufenamic Acid
Oryctolagus cuniculus, Comparative Toxicogenomics Database, MeSH D005439

Flufenamic Acid results in decreased activity of protein:
- DHRS11 (PMID 30926317)
